TNFSF12
Organism: Homo sapiens
Identifier: O43508
Protein name: Tumor necrosis factor ligand superfamily member 12

Regulation collected from pathway and interaction resources:
- FOXP3 (Forkhead box protein P3) regulates transcription of TNFSF12 [HTRIdb; PMID 20554955]
- hsa-miR-17-5p targets the mRNA of TNFSF12 [miRTarBase; PMID 19478946]
- Binding partners, no direction known: AGGF1 [HPRD, SPIKE; PMID 14961121, 16189514]

Intercellular roles and location: adhesion, cell adhesion, cell surface, cell surface ligand, ecm, extracellular, intracellular, ligand, plasma membrane, secreted, transmembrane
NetPath pathways: TNF-related weak inducer of apoptosis (TWEAK)